TMEM9B: innate immunity interactions
Curated in InnateDB. Organism: Homo sapiens.

TMEM9B interacts with ELAVL1 (physical association; TMEM9B rna). anti bait coimmunoprecipitation, epithelial cell, cervical cancer cell line, PMID 19322201